Pathway figure: An Autophagy-Associated MITF–GAS5–miR-23 Loop Attenuates Vascular Oxidative and Inflammatory Damage in Sepsis
Paper: An Autophagy-Associated MITF–GAS5–miR-23 Loop Attenuates Vascular Oxidative and Inflammatory Damage in Sepsis. Junning Cheng, et al. Biomedicines. 2023 Jul;11(7):1811. PMC10376991, F8
Text mining of the figure suggests these Homo sapiens genes: TFE3, MITF, DGKE, GAS5, KEAP1

Caption: A model for the anti-inflammatory and anti-oxidative mechanisms of the MITF–GAS5–miR-23 loop in sepsis vascular endothelium. As shown in this figure, after endothelial cells are stimulated by ROS, the pi3k–Akt–mTOR signaling pathway is inhibited, causing the MiT–TFE transcription factor to enter the nucleus, participate in the transcription of GAS5, and form a positive feedback loop. At the same time, the transcription of Nrf2 and P62 is also activated, and autophagy behavior is dynamically regulated according to the degree of oxidative stress. In addition, a mutually fostering transcription mechanism exists between Nrf2 and MiT–TFE transcription factors, amplifying the effect of the MITF–GAS5–miR-23 loop.
